A drug

Properties
- Formula: C6320H9794N1702O1998S42
- Exact mass: 142844.5367
- Mol weight: 142932.40
- Type: Monoclonal antibody

Efficacy
- Anti-anthrax, Antitoxin

Diseases
- Inhalational anthrax

Targets
- protective antigen (PA)

Pathways of the targets
- NOD-like receptor signaling pathway (ko04621)

Name of this drug: Raxibacumab (USAN/INN)
KEGG drug D05706
Also called: Abthrax (TN); Raxibacumab (TN)

Classification
- Anatomical Therapeutic Chemical (ATC) classification > J ANTIINFECTIVES FOR SYSTEMIC USE > J06 IMMUNE SERA AND IMMUNOGLOBULINS > J06B IMMUNOGLOBULINS > J06BC Antibacterial monoclonal antibodies > J06BC02 Raxibacumab
- Antimicrobials > Antibacterials > Other antibacterials > Monoclonal antibody
- New drug approvals in the USA [br08319.html] > New molecular entities and new therapeutic biological products
- New drug approvals in the USA, Europe and Japan [br08328.html] > Approval dates by FDA, EMA and PMDA

Comment
- ATC code: J06BC02
- Product: D05706<US>

Cross-references
- CAS: 565451-13-0
- PubChem: 47207367
